Pathway figure: Schematic of folate-mediated one-carbon metabolism in the cytoplasm and nucleus
Paper: Serine Hydroxymethyltransferase Anchors de Novo Thymidylate Synthesis Pathway to Nuclear Lamina for DNA Synthesis. Donald D. Anderson, et al. J Biol Chem. 2012 Mar 2;287(10):7051-7062. PMC3293584, F1
Automatic matches of the figure's words to Homo sapiens gene names (unchecked): DHFR, SHMT1, TYMS

Caption: Schematic of folate-mediated one-carbon metabolism in the cytoplasm and nucleus. One-carbon metabolism is required for the de novo synthesis of purines and thymidylate and for the remethylation of homocysteine to methionine. Folate-activated one-carbon units are shown in boldface type. The de novo thymidylate pathway is sumoylated and translocates to the nucleus during S phase. MTHFD1, methylenetetrahydrofolate dehydrogenase; MTR, methionine synthase; MTHFR, methylenetetrahydrofolate reductase; DHF, dihydrofolate.
